Glutamate receptor complex (Grin1, Grin2a), ionotropic, NMDA-type
Rattus norvegicus, CORUM

The ionotropic glutamate receptor is activated by the coagonists glycine and glutamate.

Synonyms: NMDA receptor complex NR1-NR2A, GluN2A-GNluN1 heterotetrameric receptor
Functions: extracellular-glutamate-gated ion channel activity; NMDA glutamate receptor activity; regulation of synaptic plasticity; glutamate-gated calcium ion channel activity
Disease: A de novo mutation in the gene GRIN2A has been identified in a patient with profound global developmental delay and refractory epilepsy (PMID:28126851).
Cell line: brain
Purification: molecular sieving; x-ray crystallography
Reference: PMID 19946266

Subunits (2):
- Grin2a (glutamate ionotropic receptor NMDA type subunit 2A): Glutamate receptor ionotropic, NMDA 2A
- Grin1 (glutamate ionotropic receptor NMDA type subunit 1): Glutamate receptor ionotropic, NMDA 1
